PSMD4: innate immunity interactions
Curated in InnateDB. Organism: Homo sapiens.

- SQSTM1 physically interacts with PSMD4 (physical interaction). gst pull down, PMID 15340068
- UBC physically interacts with PSMD4 (physical interaction). far western blotting, PMID 8570649; protein array, PMID 19285159; pull down, PMID 12095625; pull down, PMID 14585839; pull down, PMID 15826667; pull down, PMID 16862145; pull down, PMID 16799550; pull down, PMID 20059542; surface plasmon resonance, PMID 19798103; pull down, PMID 19796170; pull down, PMID 19240029; pull down, PMID 20542005; pull down, PMID 19285159; pull down, PMID 16007098; pull down, PMID 12938929; pull down, PMID 23314748; pull down, PMID 8570649